Caption: Proposed estrogen degradation pathway in Actinobacteria (Actinomycetota). AedG, AedH, and AedJ were functionally characterized in this study [modified from Hsiao et al., 2023]
Paper: Diversity of estrogen biodegradation pathways and application in environmental bioremediation. Jaleela S. Hashem, et al. Front Microbiol. 2025;16(NA). PMC12507874, F6
Pathway figure: Proposed estrogen degradation pathway in Actinobacteria (Actinomycetota)
